# C1c-C5a:*-*:C1c+C8y+O1a-C1c+C8y+O5a
KEGG reaction class RC01681 (atom-type changes at the reaction centre, the different atoms and the matched atoms)

## Substrate-product pairs
(2S)-[(R)-Hydroxy(phenyl)methyl]succinyl-CoA / (S)-2-Benzoylsuccinyl-CoA
Cathinone / (-)-Norephedrine
Naphthyl-2-hydroxymethyl-succinyl CoA / Naphthyl-2-oxomethyl-succinyl-CoA
Ephedrine / (S)-2-Methylamino-1-phenylpropan-1-one
D-Cathine / Cathinone
beta-Hydroxy-L-tyrosyl-[pcp] / beta-Keto-L-tyrosyl-[pcp]
(+)-(1S,2S)-Pseudoephedrine / (S)-2-Methylamino-1-phenylpropan-1-one

## Reactions
(2S)-[(R)-Hydroxy(phenyl)methyl]succinyl-CoA + NAD+ <=> (S)-2-Benzoylsuccinyl-CoA + NADH + H+ (R05575)
Cathinone <=> (-)-Norephedrine (R08466)
Naphthyl-2-hydroxymethyl-succinyl CoA <=> Naphthyl-2-oxomethyl-succinyl-CoA + 2 H+ (R06907)
Ephedrine + NAD+ <=> (S)-2-Methylamino-1-phenylpropan-1-one + NADH + H+ (R12560)
Cathinone <=> D-Cathine (R08464)
beta-Hydroxy-L-tyrosyl-[pcp] <=> beta-Keto-L-tyrosyl-[pcp] (R06753)
(+)-(1S,2S)-Pseudoephedrine + NAD+ <=> (S)-2-(Methylamino)-1-phenylpropan-1-one + NADH + H+ (R12522)

## Pathways
Novobiocin biosynthesis (rn00401)
Toluene degradation (rn00623)
Naphthalene degradation (rn00626)
Biosynthesis of various alkaloids (rn00996)
Metabolic pathways (rn01100)
Biosynthesis of secondary metabolites (rn01110)
Microbial metabolism in diverse environments (rn01120)
Degradation of aromatic compounds (rn01220)

## Orthologs
(2S)-[(R)-hydroxy(phenyl)methyl]-succinyl-CoA dehydrogenase BbsC subunit [EC:1.1.1.429] (K07547)
(2S)-[(R)-hydroxy(phenyl)methyl]-succinyl-CoA dehydrogenase BbsD subunit [EC:1.1.1.429] (K07548)
novobiocin biosynthesis protein NovJ (K12703)
novobiocin biosynthesis protein NovK (K12704)
naphthyl-2-hydroxymethylsuccinyl-CoA dehydrogenase BnsC subunit [EC:1.1.-.-] (K15573)
naphthyl-2-hydroxymethylsuccinyl-CoA dehydrogenase BnsD subunit [EC:1.1.-.-] (K19958)
